Data on one enzyme class from the literature (BRENDA)
Reaction: UDP-glucose + indoxyl = UDP + indican

Natural substrates and products:
- UDP-glucose + indoxyl -> UDP + 1H-indole-3-yl-beta-D-glucopyranoside (indole is the biosynthetic precursor to the indoxyl derivates indican isatan B; product: i.e. indican); Strobilanthes cusia [Marcinek 2000]
- UDP-glucose + indoxyl -> UDP + indican (the enzyme functions as an indican synthase in plant cells); Persicaria tinctoria [Inoue 2018]

Substrates and products:
- not: 2-OH-indole; Strobilanthes cusia [Marcinek 2000]
- ADP-glucose + indoxyl -> ADP + indican; Persicaria tinctoria [Minami 2000]
- GDP-glucose + indoxyl -> GDP + indican; Persicaria tinctoria [Minami 2000]
- UDP-glucose + 4-hydroxyindole -> UDP + 1H-indol-4-yl-beta-D-glucopyranoside (minimal activity); Strobilanthes cusia [Marcinek 2000]
- UDP-glucose + 5-hydroxyindole -> UDP + 1H-indol-5-yl-beta-D-glucopyranoside (activity as 3-OH-indole); Strobilanthes cusia [Marcinek 2000]
- UDP-glucose + 6-hydroxyindole -> UDP + 1H-indol-6-yl-beta-D-glucopyranoside (minimal activity); Strobilanthes cusia [Marcinek 2000]
- UDP-glucose + 7-hydroxyindole -> UDP + 1H-indol-7-yl-beta-D-glucopyranoside; Strobilanthes cusia [Marcinek 2000]
- UDP-glucose + indoxyl -> UDP + 1H-indole-3-yl-beta-D-glucopyranoside (best substrate; product: i.e. indican); Strobilanthes cusia, Persicaria tinctoria [Marcinek 2000, Minami 2000]
- UDP-glucose + indoxyl -> UDP + 1H-indole-3-yl-beta-D-glucopyranoside (i.e. indole-3-ol or 3-OH-indole; product: i.e. indican); Strobilanthes cusia [Marcinek 2000]
- UDP-glucose + indoxyl -> UDP + indican; Persicaria tinctoria [Hsu 2018, Inoue 2018]

KM:
- 0.13 mM for UDP-glucose; Persicaria tinctoria [Minami 2000]
- 0.5 mM for 5-hydroxyindole; Strobilanthes cusia [Marcinek 2000]
- 0.74 mM for UDP-glucose (pH 10.0, 37°C); Persicaria tinctoria [Inoue 2018]
- 1.2 mM for indoxyl; Strobilanthes cusia [Marcinek 2000]
- 1.4 mM for 7-hydroxyindole; Strobilanthes cusia [Marcinek 2000]
- 1.7 mM for UDP-glucose; Strobilanthes cusia [Marcinek 2000]
- 1.9 mM for 4-hydroxyindole; Strobilanthes cusia [Marcinek 2000]
- 3.3 mM for 6-hydroxyindole; Strobilanthes cusia [Marcinek 2000]

kcat:
- 12 s-1 for UDP-glucose (pH 7.8, 30°C); Persicaria tinctoria [Hsu 2018]
- 9.1 s-1 for UDP-glucose (pH 7.8, 30°C); Persicaria tinctoria [Hsu 2018]

Localisation:
- cytosol; Persicaria tinctoria [Inoue 2018]
- endoplasmic reticulum membrane (microsomal PtIGS is soluble in the presence of detergents and urea and is strongly associated with membranes. The enzyme interacts with some kind of proteins on ER membranes to certainly carry out a delivery of substrate); Persicaria tinctoria [Inoue 2018]
- microsome (microsomal PtIGS is soluble in the presence of detergents and urea and is strongly associated with membranes); Persicaria tinctoria [Inoue 2018]
- vacuole; Persicaria tinctoria [Minami 2000]

Source tissue:
- leaf; Strobilanthes cusia, Persicaria tinctoria [Marcinek 2000, Minami 2000]
- leaf (in expression analyses PtIGS mRNA is found only in the leaves. It is most highly expressed in the 1st leaves, and decreased with leaf age); Persicaria tinctoria [Inoue 2018]

Molecular weight:
- 48000 Da (gel-filtration); Persicaria tinctoria [Minami 2000]
- 51911 Da (calculated from sequence); Persicaria tinctoria [Inoue 2018]
- 53000 Da (SDS-PAGE); Persicaria tinctoria [Minami 2000]
- 60000 Da (SDS-PAGE); Strobilanthes cusia [Marcinek 2000]

pH optimum:
- 10; Persicaria tinctoria [Minami 2000, Inoue 2018]
- 8.5 (pI: 6.5); Strobilanthes cusia [Marcinek 2000]

pH range:
- 6.8-10.2 (6.8 and 10.2 half-maximal-activity); Strobilanthes cusia [Marcinek 2000]

Temperature optimum:
- 30 °C; Strobilanthes cusia [Marcinek 2000]
- 45 °C; Persicaria tinctoria [Inoue 2018]
- 45-48 °C; Strobilanthes cusia [Marcinek 2000]

Temperature range:
- 30-50 °C (30 and 50 half-maximal-activity); Persicaria tinctoria [Minami 2000]

pI:
- 5.39 (calculated from sequence); Persicaria tinctoria [Inoue 2018]

Oxidation stability:
- anaerobic conditions, since under aerobic conditions indoxyl dimerizes spontaneously to indigo; Strobilanthes cusia [Marcinek 2000]

Crystal structure:
- the enzyme (PtUGT1) is cocrystallized with indoxyl sulfate in sitting drops consisting of 0.0002 ml protein solution and 0.0002 ml crystallization buffer. Crystal structure is solved at 2.14 A resolution with indoxyl sulfate, a glycosylation-incompetent indoxyl analog, in the active site; Persicaria tinctoria [Hsu 2018]

Cloning:
- expression in Escherichia coli; Persicaria tinctoria [Inoue 2018]
- heterologous expression of PtUGT1 in Escherichia coli; Persicaria tinctoria [Hsu 2018]

Purification:
- partial; Persicaria tinctoria [Inoue 2018]

Enzyme: EC 2.4.1.220: indoxyl-UDPG glucosyltransferase.
Class: Transferases > Glycosyltransferases > Hexosyltransferases
Synonyms: hydroxyindole glucosyltransferase, indican synthase, indoxyl glucosyltransferase, indoxyl-UDPG-glucolsyltransferase, UDP-glucose:indoxyl glucosyltransferase
MetaCyc pathways: indican biosynthesis
Protein:
- Strobilanthes cusia [Marcinek 2000]
- indigo plant; Persicaria tinctoria [Minami 2000]
- A0A2L2R220; Persicaria tinctoria [Inoue 2018]
- A0A2R2JFJ4; Persicaria tinctoria [Hsu 2018]
Names used:
- PtIGS; Persicaria tinctoria [Inoue 2018]
- PtUGT1 (predominant isoform); Persicaria tinctoria [Hsu 2018]
- PtUGT2 (differs from PtUGT1 by four amino acid residues V19M, G225A, E230Q, and A423D); Persicaria tinctoria [Hsu 2018]
- UDP-glucose:indoxyl glucosyltransferase; Persicaria tinctoria [Hsu 2018]
- UGIG; Persicaria tinctoria [Hsu 2018]
- UGT72B29; Persicaria tinctoria [Hsu 2018]
- UGT72B30; Persicaria tinctoria [Hsu 2018]

References:
[Marcinek 2000] Marcinek, H.; Weyler, W.; Deus-Neumann, B.; Zenk, M.H. Indoxyl-UDPG-glucosyltransferase from Baphicacanthus cusia (2000), Phytochemistry, 53, 201-207.
[Minami 2000] Minami, Y.; Nishimura, O.; Hara-Nishimura, I.; Nishimura, M.; Matsubara, H. Tissue and intracellular localization of indican and the purification and characterization of indican synthase from indigo plants (2000), Plant Cell Physiol., 41, 218-225.
[Hsu 2018] Hsu, T.M.; Welner, D.H.; Russ, Z.N.; Cervantes, B.; Prathuri, R.L.; Adams, P.D.; Dueber, J.E. Employing a biochemical protecting group for a sustainable indigo dyeing strategy (2018), Nat. Chem. Biol., 14, 256-261 .
[Inoue 2018] Inoue, S.; Morita, R.; Kuwata, K.; Kunieda, T.; Ueda, H.; Hara-Nishimura, I.; Minami, Y. Tissue-specific and intracellular localization of indican synthase from Polygonum tinctorium (2018), Plant Physiol. Biochem., 132, 138-144 .